Category: Kidney Failure, Acute
Organism: Homo sapiens
Source: DisGeNet, disease

Members (85):
1. A2M, AFM, AHSG, ALB, AMBP, AMN, ATP5F1B, AVP, B2M, BAX, BDKRB2, C3, CCR5, CD44, CLU, CP, CST3, CYP2C19, CYP2C9, CYP2D6, EDN1, EGFR, EPHX2, EPO, FSTL1, G6PD, GAS6, GC, GFER, GPNMB, GSK3B, GSTA1, GSTM2, GSTP1, HAVCR1, HBEGF, HBG2, HEXB, HMOX1, HP, HPX, HSPA1A, IFNA2, IGF1, IGFBP1, IL10, IL20, IL6, INS, KLK1
2. KNG1, LCN2, LRP2, MPO, MTHFR, NFE2L2, NFKB1, NOS2, NOS3, NPPA, NQO1, OCLN, ORM1, PLG, PPARG, RAPGEF3, SERPINA1, SIRT1, SLC11A1, SLC22A12, SLC22A24, SOD1, SPP1, TF, TFF3, TGFB1, TLR2, TLR4, TNF, TNFRSF12A, TP53, TTR, UGT1A1, UGT1A9, VEGFA